leucine zipper putative tumor suppressor 2
KEGG ortholog K26471
Symbol: LZTS2

## Pathways
- Wnt signaling pathway (map04310)

## Genes in model organisms
- Homo sapiens (human): LZTS2
- Mus musculus (house mouse): Lzts2
- Drosophila melanogaster (fruit fly): CG15365
- Caenorhabditis elegans (nematode): F35B3.7
- Rattus norvegicus (rat): Lzts2
- Danio rerio (zebrafish): lzts2b, lzts2a

## References
- Cabeza-Arvelaiz Y et al. LAPSER1: a novel candidate tumor suppressor gene from 10q24.3. Oncogene 20:6707-17 (2001) doi:10.1038/sj.onc.1204866
